TMEM237: innate immunity interactions
Curated in InnateDB. Organism: Homo sapiens.

TMEM237 interacts with BPIFA1 (physical association). anti tag coimmunoprecipitation, epithelial cell, embryonic kidney cell line, PMID 26186194